3-oxooleoyl-CoA (Homo sapiens): relations recorded in Recon X
These relations were computed from reaction records, so a cited paper may support only one of the underlying steps.

3-oxooleoyl-CoA is produced from acetyl-CoA(4-); palmitoleoyl-CoA(4-).
3-oxooleoyl-CoA is used to produce acetyl-CoA(4-); palmitoleoyl-CoA(4-).
3-oxooleoyl-CoA reacts with coenzyme A(4-).